Reaction: [protein-PII]-L-tyrosine (MNXM1090427) + UTP (MNXM1101474) = [protein-PII]-uridylyl-L-tyrosine (MNXM1090428) + diphosphate (MNXM11)
Not balanced or not checked.
Compounds:
- [protein-PII]-L-tyrosine (MNXM1090427; rheaG:12147)
- UTP (MNXM1101474; chebi:46398), C9H11N2O15P3, charge -4, SMILES O=C1C=CN([C@@H]2O[C@H](COP(=O)([O-])OP(=O)([O-])OP(=O)([O-])[O-])[C@@H](O)[C@H]2O)C(=O)N1
- [protein-PII]-uridylyl-L-tyrosine (MNXM1090428; rheaG:12148)
- diphosphate (MNXM11; chebi:33019), HO7P2, charge -3, SMILES [H]OP(=O)([O-])OP(=O)([O-])[O-]

The same reaction in each source database:
- Rhea: [protein-PII]-L-tyrosine + UTP = [protein-PII]-uridylyl-L-tyrosine + diphosphate

Names: [protein-PII] uridylyltransferase
EC numbers: 2.7.7.59 ([protein-PII] uridylyltransferase)
Source identifiers: Rhea 13673
MetaNetX MNXR165615
